Type: protein
Organism: Homo sapiens

Curated causal relations that act on it:
CELF4 (CUGBP Elav-like family member 4) up-regulates the quantity of [this protein] by post transcriptional regulation (indirect).
  Evidence (PMID 11158314; Homo sapiens): We also demonstrated that CUG-binding protein (CUG-BP) binds a conserved CUG motif within a human cTNT MSE and positively regulates MSE-dependent exon inclusion. Alternative splicing of cardiac troponin T (cTNT) exon 5 undergoes a developmentally regulated switch such that exon inclusion predominates in embryonic, but not adult, striated muscle.

MYOD1/SWI/SNF complex (complex: MYOD1, PBX1, SWI/SNF complex) increases the expression of [this protein] by transcriptional regulation (indirect).
  Evidence (PMID 15870273; Homo sapiens, muscle): Swi/snf enzymes are necessary for myod to activate muscle gene transcription / myod increased the expression of 94 genes and decreased that of 70 genes /these 94 genes (represented by 96 array features) were analyzed for their dependence on a functional brg1-based swi/snf complex. In the presence of dominant-negative brg1, 29 genes did not achieve full activation by myod, as determined by statistical criteria (q 0.05) and a twofold or more decrease in expression level (table 1; see also table s1 in the supplemental material)

Regulated entity: TNNT2
Identifier: P45379
Protein name: Troponin T, cardiac muscle